Bexicaserin (USAN/INN)
KEGG drug D13035

Properties
  Formula: C15H19F2N3O
  Exact mass: 295.1496
  Mol weight: 295.33

Efficacy
  Antiepileptic, Serotonin receptor agonist

Targets
  HTR2C

Pathways of the targets
  Neuroactive ligand-receptor interaction (hsa04080)
  Gap junction (hsa04540)
  Serotonergic synapse (hsa04726)

Classification
  Target-based classification of drugs > G Protein-coupled receptors > Rhodopsin family > Serotonin > HTR2C

Comment
  Treatment of seizures associated with developmental and epileptic encephalopathies
  Chemical structure group: DG03331

Cross-references
  CAS: 2035818-24-5
  PubChem: 505120124
